Pathway: N-acetylneuraminate degradation
Organism: Listeria innocua serovar 6a (strain ATCC BAA-680 / CLIP 11262)

Class: Amino-sugar metabolism

Sub-pathway: D-fructose 6-phosphate from N-acetylneuraminate
Step 3 of 5: N-acetylmannosamine-6-phosphate 2-epimerase, gene nanE (lin2933), UniProt Q926V7, EC 5.1.3.9
  an N-acyl-D-mannosamine 6-phosphate => an N-acyl-D-glucosamine 6-phosphate [RHEA:23932]
  aldehydo-N-acetyl-D-mannosamine 6-phosphate => N-acetyl-D-glucosamine 6-phosphate [RHEA:25257]
  Evidence for the pathway: by sequence model
Step 5 of 5: Glucosamine-6-phosphate deaminase, gene nagB (lin0956), UniProt Q92D64, EC 3.5.99.6
  alpha-D-glucosamine 6-phosphate + H2O = beta-D-fructose 6-phosphate + NH4(+) [RHEA:12172]
  Function: Catalyzes the reversible isomerization-deamination of glucosamine 6-phosphate (GlcN6P) to form fructose 6-phosphate (Fru6P) and ammonium ion.
  Evidence for the pathway: by sequence model
